Map2 (MGI:MGI:97175)
Organism: Mus musculus
Type: Gene Ontology causal activity model

Annotated activities:
- Map2 has cytoskeletal regulatory protein binding [author statement supported by traceable reference: PMID 11581286]
- Map2 has microtubule binding [direct assay: PMID 17360631]
- Map2 acts causally upstream of or within obsolete cellular response to organic substance [direct assay: PMID 18497889]
- Map2 acts causally upstream of or within axonogenesis (occurs in hippocampal neuron) [mutant phenotype: PMID 20600662]
- Map2 acts causally upstream of or within establishment of cell polarity (occurs in hippocampal neuron) [mutant phenotype: PMID 20600662]
- Map2 acts causally upstream of or within microtubule bundle formation [mutant phenotype: PMID 11581286]
- Map2 acts causally upstream of or within dendrite development [mutant phenotype: PMID 11581286]
- Map2 acts causally upstream of or within axonogenesis (occurs in hippocampus; occurs in CNS neuron (sensu Vertebrata)) [mutant phenotype: PMID 11891784]
- Map2 has protein binding; input Tpgs1 [physical interaction: PMID 17360631]
Other statements:
- CNS neuron (sensu Vertebrata)
- Map2 (located in CA3 pyramidal cell dendrite) [direct assay: PMID 18165320]
- Map2 (located in cell body (part of neuron; part of hippocampus)) [direct assay: PMID 12074840]
- Map2 (located in cell body) [direct assay: PMID 15255972]
- Map2 (located in cytoplasm) [direct assay: MGI:MGI:48739]
- Map2 (located in dendrite (part of cerebellar hemisphere; part of CNS neuron (sensu Vertebrata))) [direct assay: PMID 3147150]
- Map2 (located in dendrite (part of cerebellum vermis; part of CNS neuron (sensu Vertebrata))) [direct assay: PMID 3147150]
- Map2 (located in dendrite (part of neuron)) [direct assay: PMID 11834298]
- Map2 (located in dendrite (part of neuron)) [direct assay: PMID 22523538]
- Map2 (located in dendrite (part of neuron; part of hippocampus)) [direct assay: PMID 12074840]
- Map2 (located in dendrite) [direct assay: PMID 22022532]
- Map2 (located in dendrite) [direct assay: PMID 31787876]
- Map2 (located in dendritic shaft) [direct assay: PMID 15996550]
- Map2 (located in intracellular anatomical structure (part of brain venous system)) [direct assay: PMID 18268009]
- Map2 (located in intracellular anatomical structure (part of neuron)) [direct assay: PMID 16892058]
- Map2 (located in neuron projection (part of brain)) [direct assay: PMID 22523538]
- Map2 (located in neuron projection (part of spinal cord)) [direct assay: PMID 22523538]
- Map2 (located in neuron projection (part of tail dorsal root ganglion)) [direct assay: PMID 22523538]
- Map2 (located in neuron projection) [direct assay: PMID 18359573]
- Map2 (located in neuron projection) [direct assay: PMID 29078390]
- Map2 (located in neuronal cell body (part of neuron; part of ganglion)) [direct assay: PMID 15964665]
- Map2 (located in neuronal cell body) [direct assay: PMID 18359573]
- Map2 (located in neuronal cell body) [direct assay: PMID 22523538]
- Map2 (located in nuclear periphery (part of neuron)) [direct assay: PMID 11834298]
- Map2 (located in postsynaptic density) [direct assay: PMID 17114649]
- Map2 (part of microtubule associated complex) [author statement supported by traceable reference: PMID 11581286]
- axonogenesis (occurs in hippocampus) [genetic interaction: PMID 11891784]